L-threonine biosynthesis

Organisms with evidence: Arabidopsis thaliana, Escherichia coli str. K-12 substr. MG1655, Methanocaldococcus jannaschii, Nitratidesulfovibrio vulgaris
Source: MetaCyc

Reaction steps:
1. L-homoserine + ATP => H+ + O-phospho-L-homoserine + ADP (EC 2.7.1.39; HOMOSERKIN-RXN)
   enzyme: homoserine kinase [Arabidopsis thaliana], encoded by hsk (At2g17265); cofactors: K+, Mg2+; located in chloroplast
   enzyme: homoserine kinase [Escherichia coli], encoded by thrB (b0003); cofactors: K+, Mg2+; inhibited by L-cysteine (competitive), L-lysine (noncompetitive), L-homoserine, 2-aminobutanoate (competitive), 2-chloro-L-alanine (competitive), L-homocysteine (competitive), L-threonine (competitive); located in cytosol
   enzyme: homoserine kinase [Methanocaldococcus jannaschii], encoded by thrB (MJ1104); cofactors: Mg2+; inhibited by L-threonine (competitive)
   enzyme: homoserine kinase [Desulfovibrio vulgaris], encoded by thrB (B8DPL9)
2. O-phospho-L-homoserine + H2O => phosphate + L-threonine (EC 4.2.3.1; THRESYN-RXN)
   enzyme: threonine synthase [Escherichia coli], encoded by thrC (b0004); cofactors: pyridoxal 5'-phosphate; inhibited by 4-phosphooxy-L-threonine; located in cytosol
   enzyme: threonine synthase [Methanocaldococcus jannaschii], encoded by thrC (MJ1465); cofactors: pyridoxal 5'-phosphate

Genes (3): hsk, thrB, thrC

Identifier: HOMOSER-THRESYN-PWY
Pathway class: L-threonine Biosynthesis
Part of: superpathway of L-isoleucine biosynthesis I; superpathway of L-lysine, L-threonine and L-methionine biosynthesis II; superpathway of L-threonine biosynthesis
Linked pathways: L-threonine -> L-isoleucine biosynthesis I (from threonine); L-homoserine -> L-homoserine biosynthesis
Expected taxonomic range: Archaea; Fungi; Bacteria; Viridiplantae
